Pathway figure: Platelet activation pathways and drug molecular targets
Paper: Overcoming limitations of current antiplatelet drugs: A concerted effort for more profitable strategies of intervention. Matteo Nicola Dario Di Minno, et al. Ann Med. 2011 Nov;43(7):531-544. PMC3231843, F1

Caption: Platelet activation pathways and drug molecular targets. Thrombin binds to PAR-1 receptor, which leads to shape change, phospholipase C (PLC) activation, thromboxane A2 (T×A2) generation, and activation of the glycoprotein (GP) IIb/IIIa receptor, resulting in sustained platelet aggregation. Cyclooxygenase (COX)-l catalyzes the production of T×A2, a potent platelet aggregator, generated by platelets activated by thrombin and other agonists. Adenosine 5'-diphosphate (ADP) binds to its 7-transmembrane domain receptors, P2Y1 and P2Y12, to activate platelets. P2Y1 is coupled to Gαq and G12. Gαq is linked to a signaling pathway involving PLC activation, resulting in a rise in the intracellular calcium concentration ([Ca+2]i) and protein kinase C (PKC) activation, leading to GP IIb/IIIa activation and transient platelet aggregation. G12 mediates platelet shape change. P2Y12 is linked to Gai-coupled signaling cascades associated with adenylcyclase (Ac) down-regulation and decreased cyclic-3',5'-monophosphate (cAMP) production, which mediates GP IIb/IIIa receptor activation, leading to sustained platelet aggregation.
